The Retinol-binding protein (RBP) Family (TC 8.A.180)
=====================================================

Transporter Classification Database family. Class 8: Accessory Factors Involved in Transport; subclass 8.A: Auxiliary transport proteins. Superfamily: Protease Inhibitor-like (PI-l) Superfamily.

The Retinol-binding protein (RBP) Family RBP4 mediates retinol transport in blood plasma (Peterson 1971). It delivers retinol from the liver stores to the peripheral tissues and transfers the bound all-trans retinol to STRA6, that then facilitates retinol transport across the cell membrane (Berry et al. 2012). It is a small molecule transporter (Xiong et al. 2021).